H2-M5
Organism: Mus musculus

Receptors in cell-cell communication lists:
Cd8a (T-cell surface glycoprotein CD8 alpha chain): listed by CellChatDB v2; MHC-I signalling; cell-cell contact; KEGG: mmu04514
Cd8b1: listed by CellChatDB v2; MHC-I signalling; cell-cell contact; KEGG: mmu04514